p-Coumaryl alcohol 4-O-glucoside (cpd03483) in ModelSEED biochemistry

formula C15H20O7, charge 0, mass 312.0; SMILES OC/C=C/c1ccc(O[C@@H]2O[C@H](CO)[C@@H](O)[C@H](O)[C@H]2O)cc1; InChIKey CRVXJSNSTGEXDX-HHMSBIESSA-N

Synonyms: 4-Hydroxycinnamyl alcohol 4-D-glucoside

KEGG C05855

Formed in:
- UDP-glucose + p-Coumaryl alcohol => UDP + H+ + p-Coumaryl alcohol 4-O-glucoside (rxn02815, EC 2.4.1.111)
- D-Glucose + p-Coumaryl alcohol => H2O + p-Coumaryl alcohol 4-O-glucoside (rxn02816, EC 3.2.1.126)
- beta-D-Glucose + p-Coumaryl alcohol => H2O + p-Coumaryl alcohol 4-O-glucoside (rxn15440, EC 3.2.1.126)
- p-Coumaryl alcohol + alpha-D-Glucose => H2O + p-Coumaryl alcohol 4-O-glucoside (rxn15441, EC 3.2.1.126)
- UDP-glucose + coumaryl-alcohol <=> UDP + p-Coumaryl alcohol 4-O-glucoside (rxn32709, EC 2.4.1.111)
Consumed in:
- H2O + p-Coumaryl alcohol 4-O-glucoside <=> D-Glucose + coumaryl-alcohol (rxn31914, EC 3.2.1.126)